Relations of Homo sapiens nicotinamide in Recon X, through Pathway Commons
Pathway Commons derived these pairs by rule from the database's reactions. Any PMIDs belong to those reactions, and may not test the pair.

nicotinamide is produced from N-ribosylnicotinamide [PMID 9030766, 14704851]; NAD(1-) [PMID 8382685, 8394137, 8527488, 10331643, 11866528, 16690024 and 2 more]; NADP(3-) [PMID 8382685, 8394137]; water [PMID 8382685, 8394137, 8527488, 10331643, 11866528, 16690024 and 2 more].
nicotinamide is used to produce 1-methylnicotinamide [PMID 1711890, 8182091, 8575745, 17641676, 24717514]; N-ribosylnicotinamide [PMID 9030766, 14704851]; NMN(-) [PMID 19513556]; S-adenosyl-L-homocysteine [PMID 8182091].
nicotinamide reacts with 5-O-phosphonato-alpha-D-ribofuranosyl diphosphate(5-) [PMID 8289818, 19513556]; S-adenosyl-L-methionine [PMID 8182091]; alpha-D-ribose 1-phosphate(2-) [PMID 9030766, 14704851].